An enzyme

## Reaction
- (1) 4-coumarate = 4-vinylphenol + CO2
- (2) trans-cinnamate = styrene + CO2
- (3) ferulate = 4-vinylguaiacol + CO2

## Reactions in KEGG
- Caffeate <=> 3,4-Dihydroxystyrene + CO2 (R03367)
- 4-Coumarate <=> 4-Hydroxystyrene + CO2 (R02952)
- trans-Cinnamate <=> Styrene + CO2 (R11070)
- Ferulate <=> 4-Vinylguaiacol + CO2 (R11071)

## Substrates
- 4-coumarate; trans-cinnamate; ferulate

## Products
- 4-vinylphenol; CO2; styrene; 4-vinylguaiacol

## Pathways
- Phenylpropanoid biosynthesis (map00940)
- Biosynthesis of secondary metabolites (map01110)

The enzyme described above: phenacrylate decarboxylase
EC 4.1.1.102
Class: Lyases > Carbon-carbon lyases > Carboxy-lyases
Systematic name: 3-phenylprop-2-enoate carboxy-lyase
Also called: FDC1 (gene name); ferulic acid decarboxylase

## Comment
- The enzyme, found in fungi, catalyses the decarboxylation of phenacrylic acids present in plant cell walls. It requires a prenylated flavin cofactor that is produced by EC 2.5.1.129, flavin prenyltransferase.

## Orthologs
- phenacrylate decarboxylase (pad, pdc, K13727)
- phenacrylate decarboxylase (FDC1, K20039): budding yeast FDC1

## History
- EC 4.1.1.102 created 2015

## References
- Mukai N et al. PAD1 and FDC1 are essential for the decarboxylation of phenylacrylic acids in Saccharomyces cerevisiae. J Biosci Bioeng 109:564-9 (2010) PMID:20471595
- Bhuiya MW et al. Structure and Mechanism of Ferulic Acid Decarboxylase (FDC1) from Saccharomyces cerevisiae. Appl Environ Microbiol 81:4216-23 (2015) PMID:25862228
- Payne KA et al. New cofactor supports alpha,beta-unsaturated acid decarboxylation via 1,3-dipolar cycloaddition. Nature 522:497-501 (2015) PMID:26083754
